Mplkip, Dbr1 mouse PMID:37369199
GO-CAM causal activity model. Organism: Mus musculus.

Activities:
1. activity of Mplkip [mutant phenotype: PMID 37369199]
   is causally upstream of or within RNA processing [mutant phenotype: PMID 37369199]
2. activity of Mplkip [mutant phenotype: PMID 37369199]
   is causally upstream of or within mRNA splicing, via spliceosome [mutant phenotype: PMID 37369199]
3. activity of Mplkip [mutant phenotype: PMID 37369199]
   is causally upstream of or within gene expression [mutant phenotype: PMID 37369199]
4. activity of Mplkip [mutant phenotype: PMID 37369199]
   is causally upstream of or within nervous system development [mutant phenotype: PMID 37369199]
5. protein binding, enabled by Mplkip [physical interaction: PMID 37369199]
6. protein binding, enabled by Dbr1 [physical interaction: PMID 37369199]
7. protein-containing complex binding, enabled by Mplkip [direct assay: PMID 37369199]

Gene products: Dbr1, Mplkip